olaquindox
Homo sapiens, Comparative Toxicogenomics Database, MeSH C013168

Olaquindox results in increased expression of protein:
- CCNE1, CDK2, HMOX1, NFE2L2 (PMID 28757460)
- BAX, TP53 (PMID 21549799)
- BECN1 (PMID 25042557)

Olaquindox results in decreased expression of protein:
- BCL2, CASP9 (PMID 21549799)
- TP53 (PMID 28757460)

Olaquindox results in increased cleavage of protein:
- CASP3, CASP9 (PMID 28757460)
- PARP1 (PMID 21549799)

Olaquindox results in increased expression of mRNA:
- BAX, TP53 (PMID 21549799)

Olaquindox results in increased phosphorylation of protein:
- AKT1 (PMID 28757460)

Olaquindox results in decreased expression of mRNA:
- BCL2 (PMID 21549799)

Olaquindox results in increased activity of protein:
- CASP9 (PMID 21549799)

Interactions in context:
- CDKN1A protein affects the reaction [olaquindox results in increased phosphorylation of AKT1 protein] (PMID 28757460)
- CDKN1A protein affects the reaction [olaquindox results in increased expression of BAX protein] (PMID 28757460)
- CDKN1A protein affects the reaction [olaquindox results in decreased expression of BCL2 protein] (PMID 28757460)
- CDKN1A protein affects the reaction [olaquindox results in increased cleavage of CASP3 protein] (PMID 28757460)
- CDKN1A protein affects the reaction [olaquindox results in increased cleavage of CASP9 protein] (PMID 28757460)
- CDKN1A protein affects the reaction [olaquindox results in increased expression of CCNE1 protein] (PMID 28757460)
- CDKN1A protein affects the reaction [olaquindox results in increased expression of CDK2 protein] (PMID 28757460)
- CDKN1A protein affects the reaction [olaquindox results in increased cleavage of PARP1 protein] (PMID 28757460)
- CDKN1A protein affects the reaction [olaquindox results in increased expression of HMOX1 protein] (PMID 28757460)
- CDKN1A protein affects the reaction [olaquindox results in increased expression of NFE2L2 protein] (PMID 28757460)
- CDKN1A protein affects the susceptibility to olaquindox (PMID 28757460)
- olaquindox results in decreased expression of and results in increased phosphorylation of CDKN1A protein (PMID 28757460)
- pifithrin inhibits the reaction [olaquindox results in decreased expression of TP53 protein] (PMID 28757460)

Effects on cell and tissue processes:
- olaquindox results in increased apoptotic mitochondrial changes, in Hep G2 Cells (PMID 28757460)
- 2-(4-morpholinyl)-8-phenyl-4H-1-benzopyran-4-one promotes the reaction [olaquindox results in increased apoptotic process], in Hep G2 Cells (PMID 28757460)
- 3-methyladenine promotes the reaction [olaquindox results in increased apoptotic process], in Hep G2 Cells (PMID 25042557)
- CDKN1A protein affects the reaction [olaquindox results in increased apoptotic process], in Hep G2 Cells (PMID 28757460)
- [CDKN1A protein affects the susceptibility to olaquindox] which affects apoptotic process, in Hep G2 Cells (PMID 28757460)
- olaquindox results in increased apoptotic process, in Hep G2 Cells (PMID 25042557, 28757460)
- zinc protoporphyrin promotes the reaction [olaquindox results in increased apoptotic process], in Hep G2 Cells (PMID 28757460)
- Acetylcysteine promotes the reaction [olaquindox results in increased autophagy], in Hep G2 Cells (PMID 25042557)
- olaquindox results in increased autophagy, in Hep G2 Cells (PMID 25042557)
- [olaquindox results in increased autophagy] which results in increased abundance of monodansylcadaverine, in Hep G2 Cells (PMID 25042557)
- pyrazolanthrone promotes the reaction [olaquindox results in increased autophagy], in Hep G2 Cells (PMID 25042557)
- olaquindox results in increased DNA synthesis involved in DNA repair, in Lymphocytes, Cells, Cultured (PMID 23774262)
- CDKN1A protein affects the reaction [olaquindox results in increased lipid catabolic process], in Hep G2 Cells (PMID 28757460)
- olaquindox results in increased lipid catabolic process, in Hep G2 Cells (PMID 28757460)
- 2-(4-morpholinyl)-8-phenyl-4H-1-benzopyran-4-one promotes the reaction [olaquindox results in increased negative regulation of mitotic cell cycle], in Hep G2 Cells (PMID 28757460)
- CDKN1A protein affects the reaction [olaquindox results in increased negative regulation of mitotic cell cycle], in Hep G2 Cells (PMID 28757460)
- olaquindox results in increased negative regulation of mitotic cell cycle, in Hep G2 Cells (PMID 28757460)
- zinc protoporphyrin promotes the reaction [olaquindox results in increased negative regulation of mitotic cell cycle], in Hep G2 Cells (PMID 28757460)
- Acetylcysteine inhibits the reaction [olaquindox results in increased reactive oxygen species biosynthetic process], in Hep G2 Cells (PMID 25042557)
- CDKN1A protein affects the reaction [olaquindox results in increased reactive oxygen species biosynthetic process], in Hep G2 Cells (PMID 28757460)
- olaquindox results in increased reactive oxygen species biosynthetic process, in Hep G2 Cells (PMID 25042557, 28757460)
- CDKN1A protein affects the reaction [olaquindox affects regulation of mitochondrial membrane potential], in Hep G2 Cells (PMID 28757460)
- olaquindox affects regulation of mitochondrial membrane potential, in Hep G2 Cells (PMID 28757460)
- CDKN1A protein affects the reaction [olaquindox results in decreased superoxide dismutase activity], in Hep G2 Cells (PMID 28757460)
- olaquindox results in decreased superoxide dismutase activity, in Hep G2 Cells (PMID 28757460)
